MNXR159294: 2-lysophosphatidylcholine O-acyl transferase (14:0/18:2(9Z,12Z))

Reaction: 1-14:0-2-lysophosphatidylcholine (MNXM1091648) + (9Z,12Z)-octadecadienoyl-CoA (MNXM735506) = Phosphatidylcholine(14:0/18:2(9Z,12Z)) (MNXM1093707) + CoA (MNXM727276)
Not balanced or not checked.

The same reaction in each source database:
- BiGG LPCAT_MYRS_LNA_sn2_c (2-lysophosphatidylcholine O-acyl transferase (14:0/18:2(9Z,12Z))): Coenzyme A + Phosphatidylcholine(14:0/18:2(9Z,12Z)) = Linoleic coenzyme A + 1-14:0-2-lysophosphatidylcholine
